Organism: Arachis hypogaea (Peanut)

Sub-pathway: 3,4',5-trihydroxystilbene from trans-4-coumarate
Step 2 of 2: Putative stilbene synthase 2, UniProt P20077, EC 2.3.1.95
  4-coumaroyl-CoA + 3 malonyl-CoA + 3 H(+) = trans-resveratrol + 4 CO2 + 4 CoA [RHEA:11936]
  Location: Cytoplasm
Step 2 of 2: Stilbene synthase 1, UniProt P20178, EC 2.3.1.95
  4-coumaroyl-CoA + 3 malonyl-CoA + 3 H(+) = trans-resveratrol + 4 CO2 + 4 CoA [RHEA:11936]
  Location: Cytoplasm
Step 2 of 2: Stilbene synthase 3, UniProt P51069, EC 2.3.1.95
  4-coumaroyl-CoA + 3 malonyl-CoA + 3 H(+) = trans-resveratrol + 4 CO2 + 4 CoA [RHEA:11936]
  Location: Cytoplasm

Pathway: 3,4',5-trihydroxystilbene biosynthesis (phytoalexin biosynthesis) in Arachis hypogaea (Peanut).
